Ortholog: dynein axonemal assembly factor 2
KEGG ortholog K19751
Symbol: DNAAF2, KTU, PF13

## Diseases
Primary ciliary dyskinesia (H00564)

## Functional classification
KEGG Orthology (KO) > Brite Hierarchies > Protein families: signaling and cellular processes > Cilium and associated proteins
KEGG Orthology (KO) > Brite Hierarchies > Protein families: signaling and cellular processes > Cytoskeleton proteins
Cilium and associated proteins > Motile cilia and associated proteins > Dynein assembly factors
Cytoskeleton proteins > Eukaryotic cytoskeleton proteins > Microtubules > Tubulin-binding proteins > Dyneins > Dynein-related proteins

## Genes in model organisms
Homo sapiens (human): DNAAF2
Mus musculus (house mouse): Dnaaf2
Drosophila melanogaster (fruit fly): Nop17l
Rattus norvegicus (rat): Dnaaf2
Danio rerio (zebrafish): dnaaf2

## References
Omran H et al. Ktu/PF13 is required for cytoplasmic pre-assembly of axonemal dyneins. Nature 456:611-6 (2008) doi:10.1038/nature07471
